PKC activation induces TNFA production in cells sensitizing them to SMs
New light on Smac mimetics and breast cancer. L Cornmark, et al. Cell Death Dis. 2016 Apr;7(4):e2178. PMC4855660, Figure 1

PKC activation induces TNFα production in cells sensitizing them to SMs. As reported by others, SM inhibits cIAP1 and cIAP2 leading to a redirection via RIP1 of the TNFR1 signaling towards apoptosis. In addition, SM-mediated cIAP1/2 inhibition leads to accumulation of NIK, propagation of the noncanonical signaling pathway and TNFα production in SM-sensitive cell lines. However, as the authors report this may not be the sole pathway by which SM mediates TNFα production in SM-sensitive cell lines, other yet unidentified pathways may also contribute to TNFα production. In addition, 12-O-tetradecanoylphorbol-13-acetate (TPA) that activates PKC initiates canonical NF-κB signaling resulting in increased autocrine TNFα production and sensitizes insensitive cell lines to SM

Automatic matches of the figure's words to Homo sapiens gene names (unchecked): PRKD3, PRKCB, PRKCD, PRKCE, PRKCA, PRKCG, PRKCH, PRKCZ, BIRC3, TNF, NFKB1, KRR1, TNFRSF1A, BIRC2, PRKCQ, PRKCI
